Relations of Homo sapiens STON1-GTF2A1L in Comparative Toxicogenomics Database, through Pathway Commons

STON1-GTF2A1L is affected by aflatoxin B1 [PMID 27153756]; benzo[a]pyrene [PMID 27901495]; bis(2-ethylhexyl) phthalate [PMID 31163220]; doxorubicin [PMID 29803840]; testosterone [PMID 33359661]; valproic acid [PMID 19101580].